Kinetic measurements of one enzymatic reaction
Enterococcus faecalis: putrescine carbamoyltransferase (EC 2.1.3.6).
  - forward direction; rate law Michaelis-Menten; pH 7, 37 °C; Vmax 0.00122 mol s^-1 g^-1, Km(Cadaverine) 0.0077 M, concentration(Carbamoyl phosphate) 1.25e-06 M
Enterococcus faecalis: putrescine carbamoyltransferase (EC 2.1.3.6), ptcA (Q837U7). Source: Putrescine carbamoyltransferase (Streptococcus faecalis) (PMID 6413820).
  - forward direction; pH 7, 37 °C; concentration(Carbamoyl phosphate) 0.01 M, Km(Cadaverine) 0.0077 M, concentration(unknown compound) 5 to 10 mg/ml

Reaction: Carbamoyl phosphate + Cadaverine <-> Phosphate + N-Carbamoylcadaverine (SABIO-RK)
MetaNetX Reaction: MNXR130368